HXT8 (SGD:S000003750)
GO-CAM causal activity model. Organism: Saccharomyces cerevisiae S288C.

Annotated activities:
- HXT8 has D-glucose transmembrane transporter activity [PMID 10618490]
- HXT8 has fructose transmembrane transporter activity [PMID 10618490]
- HXT8 has mannose transmembrane transporter activity [PMID 10618490]
- HXT8 acts in hexose transmembrane transport [PMID 10618490]
Other statements:
- HXT8 (located in cell periphery) [PMID 26928762]